Organism: Bos taurus
Type: enzyme
EC: 3.1.1.-, 3.1.1.23, 3.1.-.-
General function: Involved in acylglycerol lipase activity
Specific function: Lysophosphatidylserine (LPS) lipase that plays a key role in the central nervous system. Represents a major LPS lipase in the brain. May also have a 2-arachidonoylglycerol (2-AG) hydrolase activity and act as a regulator of endocannabinoid signaling pathways.

Associated metabolites:
Glycerol

Protein: Monoacylglycerol lipase ABHD12 (gene ABHD12, UniProt Q08DW9, BMDBP01281)